Bridging topological and functional information in protein interaction networks by short loops profiling
Bridging topological and functional information in protein interaction networks by short loops profiling. Sun Sook Chung, et al. Sci Rep. 2015;5:8540. PMC5224520, Figure 7

The diagram reports the KEGG cell cycle pathway (yellow background) annotated with the proteins and interactions from loops of length 3 that have a “cell cycle” GO term. Loop proteins mapping directly onto the KEGG pathway are represented in red boxes. Large functional complexes and the cell cycle stage-specific complexes are highlighted by green backgrounds.

Automatic matches of the figure's words to Homo sapiens gene names (unchecked): NUP107, CDKN2A, TGFB1, CREBBP, SMC2, SMC3, RBL1, SMAD2, MDM2, PRKDC, ATM, STAG1, E2F4, SMAD4, RAD21, SPC24, TFDP1, SKP2, GSK3B, ESPL1, SKP1, TTK, TP53, RB1, MYC, PTTG2, ZBTB17, MAD2L2, BUB1B, ANAPC10, CDC20, ANAPC2, BUB1, BUB3, GADD45G, SFN, YWHAQ, CDC25A, CDK2, CCNB3, CDK4, CCNH, CCND1, CDK7, FZR1, CDC6, CDC45, ABL1, WEE2, ORC6, CDC14B, E2F1, DBF4, MCM3, MCM2, ORC2, MCM4, ORC3, ORC4, CDC7, MCM6, CHD3, TAF2, POLD1, PRIM1, RBBP4, RFC3, RPA2, RRS1, ERCC2, NBN, FLNA, DCTN1, RPA3, RPA1, MYH9, MYH10, RAN, RCC1, MSH2, RAB11A, RALA, PSMD1, PSMC2, TUBA4A, PSMD6, PSMD3, PSMA1, PSMA3, PSMA2, ME2, PPP1CB, HCFC1, SON, USP39, XPO1, ECD, VPS4B, TYMS
